Organism: Homo sapiens
Source: DisGeNet, disease

Members (4):
ABCC2, CSF3, TNF, UGT1A1

Category: Hyperbilirubinemia